Coral2 module-based phosphatidylinositol (PI) signaling system networks
PI signal transduction and ubiquitination respond to dehydration stress in the red seaweed Gloiopeltis furcata under successive tidal cycles. Shun Liu, et al. BMC Plant Biol. 2019;19:516. PMC6880600, Fig. 4

The Coral2 module-based phosphatidylinositol (PI) signaling system networks. a: The network for PI signal system. This network was constructed by extracting those Coral2 genes which annotated to the PI signal pathway as seed nodes, with an edge weight cut-off of 0.4. The hub genes present in the network were coded red and the nodes with at least three neighbours within one distance were coded yellow. The node size represents the level of connectivity. b: The sub-netwok for hub genes in PI signal and candidate hub-interacted genes. The sub-network was built by extracting hub genes in the UPP and the selected candidate co-expression genes connected to more than one hub genes

Automatic matches of the figure's words to Homo sapiens gene names (unchecked): HEATR6, KRIT1, MIP, PLCB4, PLCD3, PLCB1, PLCE1, PLCB2, PLCB3, PLCD1, PLCG1, PLCG2, PLCD4, PLCZ1
